Automatic matches of the figure's words to Homo sapiens gene names (unchecked): GALM, CAD, CALR, CAT

Caption: The role of genes identified in GWAS of Phase 1+2 AA subjects using a case-control model in the canonical pathway “calcium signaling.” The gene or gene families with a significant association result are shown in orange. The calcineurin family was identified by an association in PPP3CA, the CREB family by CREB5, the HDAC family by HDAC9, and the CAMK2 family by CAMK2B (see table “pathway SNPs”). For a full description of the functional relationships represented by the various lines and arrows, see:http://www.biolreprod.org/content/suppl/2010/09/29/biolreprod.110.085910.DC1/biolreprod.110.085910-3.pdf.
Paper: Genomewide association study of opioid dependence: multiple associations mapped to calcium and potassium pathways. Joel Gelernter, et al. Biol Psychiatry. ;76(1):66-74. PMC3992201, Figure 2
Pathway figure: Genes identified in GWAS of Phase 1+2 AA subjects using a case-control model in the canonical pathway “calcium signaling.” The gene or gene families with a significant association result are shown in orange
